A glycan

## Properties
Mass: 529.5
Composition: (Gal)1 (GlcNAc)1 (LRha)1

Name of this glycan: (Gal)1 (GlcNAc)1 (LRha)1
KEGG glycan G08911

## Cross-references
CCSD
:
22245
26419
27318
43317
GlyTouCan:
G09484YA
JCGGDB:
JCGG-STR014353
